UBXN11: innate immunity interactions
Curated in InnateDB. Organism: Homo sapiens.

AES interacts with UBXN11 (physical association). two hybrid, PMID 25416956